Organism: Prochlorococcus marinus subsp. pastoris (strain PCC 9511)

Sub-pathway: CO(2) and NH(3) from urea (urease route)
Step 1 of 1: Urease subunit gamma, gene ureA, UniProt Q9L642, EC 3.5.1.5
  urea + 2 H2O + H(+) = hydrogencarbonate + 2 NH4(+) [RHEA:20557] PMID:11101668
  Regulation: Inhibited by HgCl2 and acetohydroxyamic acid slightly by EDTA, but not by boric acid or L-methionine-DL-sulfoximine.
  Location: Cytoplasm
  Evidence for the pathway: by sequence model
Step 1 of 1: Urease subunit alpha, gene ureC, UniProt Q9L644, EC 3.5.1.5
  urea + 2 H2O + H(+) = hydrogencarbonate + 2 NH4(+) [RHEA:20557] PMID:11101668
  Cofactors: Ni cation
  Regulation: Inhibited by HgCl2 and acetohydroxyamic acid slightly by EDTA, but not by boric acid or L-methionine-DL-sulfoximine.
  Location: Cytoplasm
  Evidence for the pathway: by sequence model

Pathway: urea degradation (nitrogen metabolism) in Prochlorococcus marinus subsp. pastoris (strain PCC 9511).
